# DACH1
Organism: Homo sapiens

Complexes listed under this subunit:
DACH1 x2 [PDB; PDB:1l8r]
Six1/Dach: SIX1, DACH1 [SIGNOR]
Eya1/3-Dach1/2-Six1 complex: EYA2, SIX1, DACH2, EYA1, EYA3, DACH1 [Compleat; PMID 14628042]